Signalling family: ECM interaction: COL
Organism: Homo sapiens
Source: ICELLNET v2

Ligand -> receptor pairs (+ joins subunits):
- COL10A1 -> ITGB1+ITGA2 (PMID 15147720, 26857815, 16988024, 21421911)
- COL11A1 -> ITGB1+ITGA2 (PMID 15147720, 26857815, 16988024, 21421911)
- COL11A2 -> ITGB1+ITGA2 (PMID 15147720, 26857815, 16988024, 21421911)
- COL12A1 -> ITGB1+ITGA2 (PMID 15147720, 26857815, 16988024, 21421911)
- COL13A1 -> ITGB1+ITGA2 (PMID 15147720, 26857815, 16988024, 21421911)
- COL14A1 -> ITGB1+ITGA2 (PMID 15147720, 26857815, 16988024, 21421911)
- COL15A1 -> ITGB1+ITGA2 (PMID 15147720, 26857815, 16988024, 21421911)
- COL16A1 -> ITGB1+ITGA2 (PMID 15147720, 26857815, 16988024, 21421911)
- COL17A1 -> ITGB1+ITGA2 (PMID 15147720, 26857815, 16988024, 21421911)
- COL18A1 -> ITGB1+ITGA2 (PMID 15147720, 26857815, 16988024, 21421911)
- COL19A1 -> ITGB1+ITGA2 (PMID 15147720, 26857815, 16988024, 21421911)
- COL1A1 -> ITGB1+ITGA2 (PMID 15147720, 26857815, 16988024, 21421911)
- COL1A2 -> ITGB1+ITGA2 (PMID 15147720, 26857815, 16988024, 21421911)
- COL20A1 -> ITGB1+ITGA2 (PMID 15147720, 26857815, 16988024, 21421911)
- COL21A1 -> ITGB1+ITGA2 (PMID 15147720, 26857815, 16988024, 21421911)
- COL22A1 -> ITGB1+ITGA2 (PMID 15147720, 26857815, 16988024, 21421911)
- COL24A1 -> ITGB1+ITGA2 (PMID 15147720, 26857815, 16988024, 21421911)
- COL26A1 -> ITGB1+ITGA2 (PMID 15147720, 26857815, 16988024, 21421911)
- COL27A1 -> ITGB1+ITGA2 (PMID 15147720, 26857815, 16988024, 21421911)
- COL28A1 -> ITGB1+ITGA2 (PMID 15147720, 26857815, 16988024, 21421911)
- COL2A1 -> ITGB1+ITGA2 (PMID 15147720, 26857815, 16988024, 21421911)
- COL3A1 -> ITGB1+ITGA2 (PMID 15147720, 26857815, 16988024, 21421911)
- COL4A1 -> ITGB1+ITGA2 (PMID 15147720, 26857815, 16988024, 21421911)
- COL4A2 -> ITGB1+ITGA2 (PMID 15147720, 26857815, 16988024, 21421911)
- COL4A3 -> ITGB1+ITGA2 (PMID 15147720, 26857815, 16988024, 21421911)
- COL4A4 -> ITGB1+ITGA2 (PMID 15147720, 26857815, 16988024, 21421911)
- COL4A5 -> ITGB1+ITGA2 (PMID 15147720, 26857815, 16988024, 21421911)
- COL4A6 -> ITGB1+ITGA2 (PMID 15147720, 26857815, 16988024, 21421911)
- COL5A1 -> ITGB1+ITGA2 (PMID 15147720, 26857815, 16988024, 21421911)
- COL5A2 -> ITGB1+ITGA2 (PMID 15147720, 26857815, 16988024, 21421911)
- COL5A3 -> ITGB1+ITGA2 (PMID 15147720, 26857815, 16988024, 21421911)
- COL6A1 -> ITGB1+ITGA2 (PMID 15147720, 26857815, 16988024, 21421911)
- COL6A2 -> ITGB1+ITGA2 (PMID 15147720, 26857815, 16988024, 21421911)
- COL6A3 -> ITGB1+ITGA2 (PMID 15147720, 26857815, 16988024, 21421911)
- COL6A5 -> ITGB1+ITGA2 (PMID 15147720, 26857815, 16988024, 21421911)
- COL6A6 -> ITGB1+ITGA2 (PMID 15147720, 26857815, 16988024, 21421911)
- COL7A1 -> ITGB1+ITGA2 (PMID 15147720, 26857815, 16988024, 21421911)
- COL8A1 -> ITGB1+ITGA2 (PMID 15147720, 26857815, 16988024, 21421911)
- COL8A2 -> ITGB1+ITGA2 (PMID 15147720, 26857815, 16988024, 21421911)
- COL9A1 -> ITGB1+ITGA2 (PMID 15147720, 26857815, 16988024, 21421911)
- COL9A2 -> ITGB1+ITGA2 (PMID 15147720, 26857815, 16988024, 21421911)
- COL9A3 -> ITGB1+ITGA2 (PMID 15147720, 26857815, 16988024, 21421911)
- COL10A1 -> ITGB1+ITGA11 (PMID 15147720, 26857815, 16988024, 21421911)
- COL11A1 -> ITGB1+ITGA11 (PMID 15147720, 26857815, 16988024, 21421911)
- COL11A2 -> ITGB1+ITGA11 (PMID 15147720, 26857815, 16988024, 21421911)
- COL12A1 -> ITGB1+ITGA11 (PMID 15147720, 26857815, 16988024, 21421911)
- COL13A1 -> ITGB1+ITGA11 (PMID 15147720, 26857815, 16988024, 21421911)
- COL14A1 -> ITGB1+ITGA11 (PMID 15147720, 26857815, 16988024, 21421911)
- COL15A1 -> ITGB1+ITGA11 (PMID 15147720, 26857815, 16988024, 21421911)
- COL16A1 -> ITGB1+ITGA11 (PMID 15147720, 26857815, 16988024, 21421911)
- COL17A1 -> ITGB1+ITGA11 (PMID 15147720, 26857815, 16988024, 21421911)
- COL18A1 -> ITGB1+ITGA11 (PMID 15147720, 26857815, 16988024, 21421911)
- COL19A1 -> ITGB1+ITGA11 (PMID 15147720, 26857815, 16988024, 21421911)
- COL1A1 -> ITGB1+ITGA11 (PMID 15147720, 26857815, 16988024, 21421911)
- COL1A2 -> ITGB1+ITGA11 (PMID 15147720, 26857815, 16988024, 21421911)
- COL20A1 -> ITGB1+ITGA11 (PMID 15147720, 26857815, 16988024, 21421911)
- COL21A1 -> ITGB1+ITGA11 (PMID 15147720, 26857815, 16988024, 21421911)
- COL22A1 -> ITGB1+ITGA11 (PMID 15147720, 26857815, 16988024, 21421911)
- COL24A1 -> ITGB1+ITGA11 (PMID 15147720, 26857815, 16988024, 21421911)
- COL26A1 -> ITGB1+ITGA11 (PMID 15147720, 26857815, 16988024, 21421911)
- COL27A1 -> ITGB1+ITGA11 (PMID 15147720, 26857815, 16988024, 21421911)
- COL28A1 -> ITGB1+ITGA11 (PMID 15147720, 26857815, 16988024, 21421911)
- COL2A1 -> ITGB1+ITGA11 (PMID 15147720, 26857815, 16988024, 21421911)
- COL3A1 -> ITGB1+ITGA11 (PMID 15147720, 26857815, 16988024, 21421911)
- COL4A1 -> ITGB1+ITGA11 (PMID 15147720, 26857815, 16988024, 21421911)
- COL4A2 -> ITGB1+ITGA11 (PMID 15147720, 26857815, 16988024, 21421911)
- COL4A3 -> ITGB1+ITGA11 (PMID 15147720, 26857815, 16988024, 21421911)
- COL4A4 -> ITGB1+ITGA11 (PMID 15147720, 26857815, 16988024, 21421911)
- COL4A5 -> ITGB1+ITGA11 (PMID 15147720, 26857815, 16988024, 21421911)
- COL4A6 -> ITGB1+ITGA11 (PMID 15147720, 26857815, 16988024, 21421911)
- COL5A1 -> ITGB1+ITGA11 (PMID 15147720, 26857815, 16988024, 21421911)
- COL5A2 -> ITGB1+ITGA11 (PMID 15147720, 26857815, 16988024, 21421911)
- COL5A3 -> ITGB1+ITGA11 (PMID 15147720, 26857815, 16988024, 21421911)
- COL6A1 -> ITGB1+ITGA11 (PMID 15147720, 26857815, 16988024, 21421911)
- COL6A2 -> ITGB1+ITGA11 (PMID 15147720, 26857815, 16988024, 21421911)
- COL6A3 -> ITGB1+ITGA11 (PMID 15147720, 26857815, 16988024, 21421911)
- COL6A5 -> ITGB1+ITGA11 (PMID 15147720, 26857815, 16988024, 21421911)
- COL6A6 -> ITGB1+ITGA11 (PMID 15147720, 26857815, 16988024, 21421911)
- COL7A1 -> ITGB1+ITGA11 (PMID 15147720, 26857815, 16988024, 21421911)
- COL8A1 -> ITGB1+ITGA11 (PMID 15147720, 26857815, 16988024, 21421911)
- COL8A2 -> ITGB1+ITGA11 (PMID 15147720, 26857815, 16988024, 21421911)
- COL9A1 -> ITGB1+ITGA11 (PMID 15147720, 26857815, 16988024, 21421911)
- COL9A2 -> ITGB1+ITGA11 (PMID 15147720, 26857815, 16988024, 21421911)
- COL9A3 -> ITGB1+ITGA11 (PMID 15147720, 26857815, 16988024, 21421911)
- COL10A1 -> ITGB1+ITGA10 (PMID 15147720, 26857815, 16988024, 21421911)
- COL11A1 -> ITGB1+ITGA10 (PMID 15147720, 26857815, 16988024, 21421911)
- COL11A2 -> ITGB1+ITGA10 (PMID 15147720, 26857815, 16988024, 21421911)
- COL12A1 -> ITGB1+ITGA10 (PMID 15147720, 26857815, 16988024, 21421911)
- COL13A1 -> ITGB1+ITGA10 (PMID 15147720, 26857815, 16988024, 21421911)
- COL14A1 -> ITGB1+ITGA10 (PMID 15147720, 26857815, 16988024, 21421911)
- COL15A1 -> ITGB1+ITGA10 (PMID 15147720, 26857815, 16988024, 21421911)
- COL16A1 -> ITGB1+ITGA10 (PMID 15147720, 26857815, 16988024, 21421911)
- COL17A1 -> ITGB1+ITGA10 (PMID 15147720, 26857815, 16988024, 21421911)
- COL18A1 -> ITGB1+ITGA10 (PMID 15147720, 26857815, 16988024, 21421911)
- COL19A1 -> ITGB1+ITGA10 (PMID 15147720, 26857815, 16988024, 21421911)
- COL1A1 -> ITGB1+ITGA10 (PMID 15147720, 26857815, 16988024, 21421911)
- COL1A2 -> ITGB1+ITGA10 (PMID 15147720, 26857815, 16988024, 21421911)
- COL20A1 -> ITGB1+ITGA10 (PMID 15147720, 26857815, 16988024, 21421911)
- COL21A1 -> ITGB1+ITGA10 (PMID 15147720, 26857815, 16988024, 21421911)
- COL22A1 -> ITGB1+ITGA10 (PMID 15147720, 26857815, 16988024, 21421911)
- COL24A1 -> ITGB1+ITGA10 (PMID 15147720, 26857815, 16988024, 21421911)
- COL26A1 -> ITGB1+ITGA10 (PMID 15147720, 26857815, 16988024, 21421911)
- COL27A1 -> ITGB1+ITGA10 (PMID 15147720, 26857815, 16988024, 21421911)
- COL28A1 -> ITGB1+ITGA10 (PMID 15147720, 26857815, 16988024, 21421911)
- COL2A1 -> ITGB1+ITGA10 (PMID 15147720, 26857815, 16988024, 21421911)
- COL3A1 -> ITGB1+ITGA10 (PMID 15147720, 26857815, 16988024, 21421911)
- COL4A1 -> ITGB1+ITGA10 (PMID 15147720, 26857815, 16988024, 21421911)
- COL4A2 -> ITGB1+ITGA10 (PMID 15147720, 26857815, 16988024, 21421911)
- COL4A3 -> ITGB1+ITGA10 (PMID 15147720, 26857815, 16988024, 21421911)
- COL4A4 -> ITGB1+ITGA10 (PMID 15147720, 26857815, 16988024, 21421911)
- COL4A5 -> ITGB1+ITGA10 (PMID 15147720, 26857815, 16988024, 21421911)
- COL4A6 -> ITGB1+ITGA10 (PMID 15147720, 26857815, 16988024, 21421911)
- COL5A1 -> ITGB1+ITGA10 (PMID 15147720, 26857815, 16988024, 21421911)
- COL5A2 -> ITGB1+ITGA10 (PMID 15147720, 26857815, 16988024, 21421911)
- COL5A3 -> ITGB1+ITGA10 (PMID 15147720, 26857815, 16988024, 21421911)
- COL6A1 -> ITGB1+ITGA10 (PMID 15147720, 26857815, 16988024, 21421911)
- COL6A2 -> ITGB1+ITGA10 (PMID 15147720, 26857815, 16988024, 21421911)
- COL6A3 -> ITGB1+ITGA10 (PMID 15147720, 26857815, 16988024, 21421911)
- COL6A5 -> ITGB1+ITGA10 (PMID 15147720, 26857815, 16988024, 21421911)
- COL6A6 -> ITGB1+ITGA10 (PMID 15147720, 26857815, 16988024, 21421911)
- COL7A1 -> ITGB1+ITGA10 (PMID 15147720, 26857815, 16988024, 21421911)
- COL8A1 -> ITGB1+ITGA10 (PMID 15147720, 26857815, 16988024, 21421911)
- COL8A2 -> ITGB1+ITGA10 (PMID 15147720, 26857815, 16988024, 21421911)
- COL9A1 -> ITGB1+ITGA10 (PMID 15147720, 26857815, 16988024, 21421911)
- COL9A2 -> ITGB1+ITGA10 (PMID 15147720, 26857815, 16988024, 21421911)
- COL9A3 -> ITGB1+ITGA10 (PMID 15147720, 26857815, 16988024, 21421911)
- COL10A1 -> ITGB1+ITGA1 (PMID 15147720, 26857815, 16988024, 21421911)
- COL11A1 -> ITGB1+ITGA1 (PMID 15147720, 26857815, 16988024, 21421911)
- COL11A2 -> ITGB1+ITGA1 (PMID 15147720, 26857815, 16988024, 21421911)
- COL12A1 -> ITGB1+ITGA1 (PMID 15147720, 26857815, 16988024, 21421911)
- COL13A1 -> ITGB1+ITGA1 (PMID 15147720, 26857815, 16988024, 21421911)
- COL14A1 -> ITGB1+ITGA1 (PMID 15147720, 26857815, 16988024, 21421911)
- COL15A1 -> ITGB1+ITGA1 (PMID 15147720, 26857815, 16988024, 21421911)
- COL16A1 -> ITGB1+ITGA1 (PMID 15147720, 26857815, 16988024, 21421911)
- COL17A1 -> ITGB1+ITGA1 (PMID 15147720, 26857815, 16988024, 21421911)
- COL18A1 -> ITGB1+ITGA1 (PMID 15147720, 26857815, 16988024, 21421911)
- COL19A1 -> ITGB1+ITGA1 (PMID 15147720, 26857815, 16988024, 21421911)
- COL1A1 -> ITGB1+ITGA1 (PMID 15147720, 26857815, 16988024, 21421911)
- COL1A2 -> ITGB1+ITGA1 (PMID 15147720, 26857815, 16988024, 21421911)
- COL20A1 -> ITGB1+ITGA1 (PMID 15147720, 26857815, 16988024, 21421911)
- COL21A1 -> ITGB1+ITGA1 (PMID 15147720, 26857815, 16988024, 21421911)
- COL22A1 -> ITGB1+ITGA1 (PMID 15147720, 26857815, 16988024, 21421911)
- COL24A1 -> ITGB1+ITGA1 (PMID 15147720, 26857815, 16988024, 21421911)
- COL26A1 -> ITGB1+ITGA1 (PMID 15147720, 26857815, 16988024, 21421911)
- COL27A1 -> ITGB1+ITGA1 (PMID 15147720, 26857815, 16988024, 21421911)
- COL28A1 -> ITGB1+ITGA1 (PMID 15147720, 26857815, 16988024, 21421911)
- COL2A1 -> ITGB1+ITGA1 (PMID 15147720, 26857815, 16988024, 21421911)
- COL3A1 -> ITGB1+ITGA1 (PMID 15147720, 26857815, 16988024, 21421911)
- COL4A1 -> ITGB1+ITGA1 (PMID 15147720, 26857815, 16988024, 21421911)
- COL4A2 -> ITGB1+ITGA1 (PMID 15147720, 26857815, 16988024, 21421911)
- COL4A3 -> ITGB1+ITGA1 (PMID 15147720, 26857815, 16988024, 21421911)
- COL4A4 -> ITGB1+ITGA1 (PMID 15147720, 26857815, 16988024, 21421911)
- COL4A5 -> ITGB1+ITGA1 (PMID 15147720, 26857815, 16988024, 21421911)
- COL4A6 -> ITGB1+ITGA1 (PMID 15147720, 26857815, 16988024, 21421911)
- COL5A1 -> ITGB1+ITGA1 (PMID 15147720, 26857815, 16988024, 21421911)
- COL5A2 -> ITGB1+ITGA1 (PMID 15147720, 26857815, 16988024, 21421911)
- COL5A3 -> ITGB1+ITGA1 (PMID 15147720, 26857815, 16988024, 21421911)
- COL6A1 -> ITGB1+ITGA1 (PMID 15147720, 26857815, 16988024, 21421911)
- COL6A2 -> ITGB1+ITGA1 (PMID 15147720, 26857815, 16988024, 21421911)
- COL6A3 -> ITGB1+ITGA1 (PMID 15147720, 26857815, 16988024, 21421911)
- COL6A5 -> ITGB1+ITGA1 (PMID 15147720, 26857815, 16988024, 21421911)
- COL6A6 -> ITGB1+ITGA1 (PMID 15147720, 26857815, 16988024, 21421911)
- COL7A1 -> ITGB1+ITGA1 (PMID 15147720, 26857815, 16988024, 21421911)
- COL8A1 -> ITGB1+ITGA1 (PMID 15147720, 26857815, 16988024, 21421911)
- COL8A2 -> ITGB1+ITGA1 (PMID 15147720, 26857815, 16988024, 21421911)
- COL9A1 -> ITGB1+ITGA1 (PMID 15147720, 26857815, 16988024, 21421911)
- COL9A2 -> ITGB1+ITGA1 (PMID 15147720, 26857815, 16988024, 21421911)
- COL9A3 -> ITGB1+ITGA1 (PMID 15147720, 26857815, 16988024, 21421911)
- COL4A1 -> DDR1 (PMID 16626936, 9659900)
- COL4A2 -> DDR1 (PMID 16626936, 9659900)
- COL4A3 -> DDR1 (PMID 16626936, 9659900)
- COL4A4 -> DDR1 (PMID 16626936, 9659900)
- COL4A5 -> DDR1 (PMID 16626936, 9659900)
- COL4A6 -> DDR1 (PMID 16626936, 9659900)
- COL5A1 -> DDR1 (PMID 16626936, 9659900)
- COL5A2 -> DDR1 (PMID 16626936, 9659900)
- COL5A3 -> DDR1 (PMID 16626936, 9659900)
- COL6A1 -> DDR1 (PMID 16626936, 9659900)
- COL6A2 -> DDR1 (PMID 16626936, 9659900)
- COL6A3 -> DDR1 (PMID 16626936, 9659900)
- COL6A5 -> DDR1 (PMID 16626936, 9659900)
- COL6A6 -> DDR1 (PMID 16626936, 9659900)
- COL8A1 -> DDR1 (PMID 16626936, 9659900)
- COL1A1 -> DDR1 (PMID 16626936, 9659900, 21421911)
- COL1A2 -> DDR1 (PMID 16626936, 9659900, 21421911)
- COL2A1 -> DDR1 (PMID 16626936, 9659900, 21421911)
- COL3A1 -> DDR1 (PMID 16626936, 9659900, 21421911)
- COL1A1 -> DDR2 (PMID 16626936, 9659900)
- COL1A2 -> DDR2 (PMID 16626936, 9659900)
- COL3A1 -> DDR2 (PMID 16626936, 9659900)

Ligand-side genes: COL10A1 (Collagen alpha-1(X) chain); COL11A1 (Collagen alpha-1(XI) chain); COL11A2 (Collagen alpha-2(XI) chain); COL12A1 (Collagen alpha-1(XII) chain); COL13A1 (Collagen alpha-1(XIII) chain); COL14A1 (Collagen alpha-1(XIV) chain); COL15A1 (Collagen alpha-1(XV) chain); COL16A1 (Collagen alpha-1(XVI) chain); COL17A1 (Collagen alpha-1(XVII) chain); COL18A1 (Collagen alpha-1(XVIII) chain); COL19A1 (Collagen alpha-1(XIX) chain); COL1A1 (Collagen alpha-1(I) chain); COL1A2 (Collagen alpha-2(I) chain); COL20A1 (Collagen alpha-1(XX) chain); COL21A1 (Collagen alpha-1(XXI) chain); COL22A1 (Collagen alpha-1(XXII) chain); COL24A1 (Collagen alpha-1(XXIV) chain); COL26A1 (Collagen alpha-1(XXVI) chain); COL27A1 (Collagen alpha-1(XXVII) chain); COL28A1 (Collagen alpha-1(XXVIII) chain); COL2A1 (Collagen alpha-1(II) chain); COL3A1 (Collagen alpha-1(III) chain); COL4A1 (Collagen alpha-1(IV) chain); COL4A2 (Collagen alpha-2(IV) chain); COL4A3 (Collagen alpha-3(IV) chain); COL4A4 (Collagen alpha-4(IV) chain); COL4A5 (Collagen alpha-5(IV) chain); COL4A6 (Collagen alpha-6(IV) chain); COL5A1 (Collagen alpha-1(V) chain); COL5A2 (Collagen alpha-2(V) chain); COL5A3 (Collagen alpha-3(V) chain); COL6A1 (Collagen alpha-1(VI) chain); COL6A2 (Collagen alpha-2(VI) chain); COL6A3 (Collagen alpha-3(VI) chain); COL6A5 (Collagen alpha-5(VI) chain); COL6A6 (Collagen alpha-6(VI) chain); COL7A1 (Collagen alpha-1(VII) chain); COL8A1 (Collagen alpha-1(VIII) chain); COL8A2 (Collagen alpha-2(VIII) chain); COL9A1 (Collagen alpha-1(IX) chain); COL9A2 (Collagen alpha-2(IX) chain); COL9A3 (Collagen alpha-3(IX) chain)
Receptor genes: DDR1 (Epithelial discoidin domain-containing receptor 1); DDR2 (Discoidin domain-containing receptor 2); ITGA1 (Integrin alpha-1); ITGA10 (Integrin alpha-10); ITGA11 (Integrin alpha-11); ITGA2 (Integrin alpha-2); ITGB1 (Integrin beta-1)